Possible Homo sapiens genes, matched automatically to the figure's text: PRR9, PRR5, PRR7, CRY1, CCA1, ELF3, ELF4

Caption: The proposed molecular model of circadian rhythms in S. costatum. Genes are indicated using oblong shapes with the italic gene names in the shape. Proteins are indicated using oval shapes with the protein name in the shape. Transcription and translation is indicated by dashed lines. Positive action is indicated by solid lines with lines ending in arrowheads, and negative action is indicated with lines ending in perpendicular dashes. The core CCA1 (circadian clock associated 1)/LHY/TOC1 circadian oscillator is highlighted in red lines. Phosphorylation of LHY and CCA1 by CK2 (casein kinase II) is indicated with circled P’s in purple. The shaded area indicates activities peaking in the nighttime, and the white area activities peaking in the daytime. The gray oblong and oval shapes represent the genes or proteins that are identified in Arabidopsis thaliana (; ), but not identified in the S. costatum transcriptome in our study. Because the sampling was conducted in the daytime, so the genes which are active in the nighttime were not detected in this study. In part of the input pathway, light, temperature and nutrient (N, Fe, etc.) have been identified as the main input signal, but P as the input signal has not been reported. For the output pathway, the metabolic pathways affected by circadian rhythms that are demonstrated in the green alga Chlamydomonas reinhardtii, the flagellate Euglena gracilis, the cyanobacterium Synechococcus elongata, and the dinoflagellate Gonyaulax polyedra () and Arabidopsis thaliana () might also be affected in S. costatum. The circles and questions marks indicate possible regulatory mechanisms of circadian rhythm in S. costatum responses to ambient P changing.
Paper: Comparative Transcriptomic Analysis Reveals Novel Insights into the Adaptive Response of Skeletonema costatum to Changing Ambient Phosphorus. Shu-Feng Zhang, et al. Front Microbiol. 2016;7:1476. PMC5028394, F4
Pathway figure: Proposed molecular model of circadian rhythms in S
